hsa-miR-4694-3p
Homo sapiens, miRTarBase

Content: experimentally tested microRNA to target interactions; genes are those of the organism named

Weak evidence from HITS-CLIP, PMID 19536157 (6):
- CAPRIN1 (cell cycle associated protein 1)
- CLPTM1L (CLPTM1 like)
- COBLL1 (cordon-bleu WH2 repeat protein like 1)
- PYGO1 (pygopus family PHD finger 1)
- ZBTB25 (zinc finger and BTB domain containing 25)
- ZNF518B (zinc finger protein 518B)

Weak evidence from HITS-CLIP, PMID 23313552 (6):
- TMEM192 (transmembrane protein 192)
- RPF2 (ribosome production factor 2 homolog)
- BCAR1 (BCAR1 scaffold protein, Cas family member)
- RTN3 (reticulon 3)
- ZNF185 (zinc finger protein 185 with LIM domain)
- EOGT (EGF domain specific O-linked N-acetylglucosamine transferase)

Weak evidence from HITS-CLIP, PMID 23824327 (3):
AKIRIN1 C21orf91 LCTL

Weak evidence from HITS-CLIP, PMID 27418678 (3):
FFAR2, PAX3, RAB3IP

Weak evidence from PAR-CLIP, PMID 20371350 (19):
- DLGAP3 (DLG associated protein 3)
- FXR1 (FMR1 autosomal homolog 1)
- REV3L (REV3 like, DNA directed polymerase zeta catalytic subunit)
- SLC6A8 (solute carrier family 6 member 8)
- PODXL (podocalyxin like)
- MBNL1 (muscleblind like splicing regulator 1)
- DCAF17 (DDB1 and CUL4 associated factor 17)
- SCOC (short coiled-coil protein)
- C9orf78 (chromosome 9 open reading frame 78)
- AKR7A2 (aldo-keto reductase family 7 member A2)
- TNFRSF21 (TNF receptor superfamily member 21)
- LRRC8A (leucine rich repeat containing 8 VRAC subunit A)
- PA2G4 (proliferation-associated 2G4)
- SCML2 (Scm polycomb group protein like 2)
- CORO1C (coronin 1C)
- MSANTD4 (Myb/SANT DNA binding domain containing 4 with coiled-coils)
- WASF1 (WASP family member 1)
- CTDSP1 (CTD small phosphatase 1)
- TAF7 (TATA-box binding protein associated factor 7)

Weak evidence from PAR-CLIP, PMID 21572407 (23):
- ABT1 (activator of basal transcription 1)
- ANXA5 (annexin A5)
- ARID5B (AT-rich interaction domain 5B)
- BZW1 (basic leucine zipper and W2 domains 1)
- CCDC127 (coiled-coil domain containing 127)
- CCNE1 (cyclin E1)
- CYB5B (cytochrome b5 type B)
- EGLN1 (egl-9 family hypoxia inducible factor 1)
- ENTPD1 (ectonucleoside triphosphate diphosphohydrolase 1)
- FEM1B (fem-1 homolog B)
- KLHL15 (kelch like family member 15)
- MAFK (MAF bZIP transcription factor K)
- MOAP1 (modulator of apoptosis 1)
- PPP2CA (protein phosphatase 2 catalytic subunit alpha)
- RAG1 (recombination activating 1)
- RREB1 (ras responsive element binding protein 1)
- SPCS3 (signal peptidase complex subunit 3)
- SPTLC2 (serine palmitoyltransferase long chain base subunit 2)
- TPD52 (tumor protein D52)
- UBE2D2 (ubiquitin conjugating enzyme E2 D2)
- USP38 (ubiquitin specific peptidase 38)
- YARS1 (tyrosyl-tRNA synthetase 1)
- ZNF850 (zinc finger protein 850)

Weak evidence from PAR-CLIP, PMID 22012620 (10):
BRI3BP, EPHX4, FRK, GPATCH11, LDHD, MDM2, MKKS, MTMR1, TAF1D, ZNF256

Weak evidence from PAR-CLIP, PMID 22100165 (3):
NYAP2 TLR4 KIF1C

Weak evidence from PAR-CLIP, PMID 22291592 (2):
- ELAVL1 (ELAV like RNA binding protein 1)
- VRK1 (VRK serine/threonine kinase 1)

Weak evidence from PAR-CLIP, PMID 23446348 (7):
JMY UBE2N CREBRF TULP4 CBX6 E2F3 SLC7A1

Weak evidence from PAR-CLIP, PMID 23592263 (23):
- CCND1 (cyclin D1)
- CEP20 (centrosomal protein 20)
- CHML (CHM like Rab escort protein)
- CPS1 (carbamoyl-phosphate synthase 1)
- DERL2 (derlin 2)
- DHCR24 (24-dehydrocholesterol reductase)
- FHIP2A (FHF complex subunit HOOK interacting protein 2A)
- FOXK2 (forkhead box K2)
- H6PD (hexose-6-phosphate dehydrogenase/glucose 1-dehydrogenase)
- HMGA1 (high mobility group AT-hook 1)
- KLHL12 (kelch like family member 12)
- MAT2A (methionine adenosyltransferase 2A)
- OGT (O-linked N-acetylglucosamine (GlcNAc) transferase)
- PCSK2 (proprotein convertase subtilisin/kexin type 2)
- PKM (pyruvate kinase M1/2)
- PSMA7 (proteasome 20S subunit alpha 7)
- SCAMP1 (secretory carrier membrane protein 1)
- SYNCRIP (synaptotagmin binding cytoplasmic RNA interacting protein)
- TMBIM4 (transmembrane BAX inhibitor motif containing 4)
- TMEM81 (transmembrane protein 81)
- ZNF12 (zinc finger protein 12)
- ZNF85 (zinc finger protein 85)
- ZSCAN29 (zinc finger and SCAN domain containing 29)

Weak evidence from PAR-CLIP, PMID 24398324 (4):
EEF2, PARD6B, PLEKHF2, ZNF460

Weak evidence from PAR-CLIP, PMID 26701625 (7):
- BCL9L (BCL9 like)
- RBM23 (RNA binding motif protein 23)
- CLDN4 (claudin 4)
- CIAO1 (cytosolic iron-sulfur assembly component 1)
- RNF40 (ring finger protein 40)
- FOXK1 (forkhead box K1)
- TGOLN2 (trans-golgi network protein 2)

Weak evidence from PAR-CLIP, PMID 27292025 (4):
- LNPK (lunapark, ER junction formation factor)
- DNAJB4 (DnaJ heat shock protein family (Hsp40) member B4)
- H2BC7 (H2B clustered histone 7)
- NUCLEOLIN (nucleolin multifunctional protein)
